dcdc2b (ZFIN:ZDB-GENE-051113-124)
GO-CAM causal activity model. Organism: Danio rerio.

Annotated activities:
- dcdc2b acts causally upstream of or within pronephros development [mutant phenotype: PMID 25557784]
- dcdc2b acts causally upstream of or within otolith morphogenesis [mutant phenotype: PMID 25557784]
- dcdc2b has no recorded molecular function [no data found: GO_REF:0000015]
- dcdc2b acts causally upstream of or within sensory perception of sound [mutant phenotype: PMID 25601850]
- dcdc2b acts causally upstream of or within neuromast hair cell development [mutant phenotype: PMID 25601850]